Reaction: 1,6,7,8-tetrahydroxy-2-methylanthraquinone = 1,6,8-trihydroxy-7-methoxy-2-methylanthraquinone
Not balanced or not checked.
Compounds:
- 1,6,7,8-tetrahydroxy-2-methylanthraquinone (MNXM32384; metacycM:CPD-9626), C15H9O6, charge -1, SMILES CC1=C(O)C2=C(C=C1)C(=O)C1=C(C2=O)C(O)=C([O-])C(O)=C1
- 1,6,8-trihydroxy-7-methoxy-2-methylanthraquinone (MNXM32386; metacycM:CPD-9627), C16H12O6, charge 0, SMILES COC1=C(O)C2=C(C=C1O)C(=O)C1=C(C2=O)C(O)=C(C)C=C1

The same reaction in each source database:
- ModelSEED: 1,6,7,8-tetrahydroxy-2-methylanthraquinone = 1,6,8-trihydroxy-7-methoxy-2-methylanthraquinone

Names: RXN-9108.c

Source identifiers: ModelSEED rxn28426
MetaNetX MNXR178290
